MNXR188133: Gluconolactonase, endoplasmic reticulum

Reaction: L-gulono-1,4-lactone + H2O = L-gulonate + H(+)
Mass and charge balanced.
Compounds:
- L-gulono-1,4-lactone (MNXM1105120; chebi:17587), C6H10O6, charge 0, SMILES O=C1O[C@H]([C@@H](O)CO)[C@H](O)[C@@H]1O
- H2O (WATER; mnx:WATER), H2O, charge 0, SMILES [H]O[H]
- L-gulonate (MNXM1927; chebi:13115), C6H11O7, charge -1, SMILES O=C([O-])[C@@H](O)[C@@H](O)[C@H](O)[C@@H](O)CO
- H(+) (MNXM1; mnx:PROTON), H, charge 1, SMILES [H+]
EC numbers: 3.1.1.17 (gluconolactonase); 3.1.1.25 (1,4-lactonase)

The same reaction in each source database:
- BiGG GLNLASEer (Gluconolactonase, endoplasmic reticulum): H2O H2O + L-Gulono-1,4-lactone = H+ + L-gulonate
- KEGG R02933 (L-gulono-1,4-lactone lactonohydrolase): L-Gulono-1,4-lactone + H2O <=> L-Gulonate
- MetaCyc RXN-8783: L-gulono-1,4-lactone + H2O <=> L-gulonate + H+
- Rhea 42516: L-gulono-1,4-lactone + H2O = L-gulonate + H(+)
- SABIO-RK 2792: H2O + L-Gulono-1,4-lactone = L-Gulonate
- ModelSEED rxn02100 (L-Gulono-1,4-lactone lactonohydrolase; R02933): H2O + L-Gulonolactone = H+ + Gulonate
- ModelSEED rxn32924 (L-Gulono-1,4-lactone lactonohydrolase; rxn737_p): H2O + L-Gulonolactone = H+ + Gulonate
- VMH GLNLASEer: h + L-gulonate => Water + L-gulono-1,4-lactone
- VMH LGCN14LACH: Water + L-gulono-1,4-lactone => h + L-gulonate
